Bacillus subtilis 168: enzymatic reactions outside pathways, EC 1.1

Source: BsubCyc

Reactions:
- butanal + NADH + H+ => n-butanol + NAD+ (EC 1.1.1; ENZRXN-161-RXN)
   enzyme: putative NADH-dependent butanol dehydrogenase, encoded by yugK (BSU31360), yugJ (BSU31370)
- NAD+ + 2-deoxygluconate <=> H+ + NADH + 3-dehydro-2-deoxy-D-gluconate (EC 1.1.1.125; KDUD-RXN)
   enzyme: 2-keto-3-deoxygluconate oxidoreductase, encoded by kduD (BSU22140)
- UDP-α-D-glucose + H2O + 2 NAD+ <=> 3 H+ + UDP-α-D-glucuronate + 2 NADH (EC 1.1.1.22; UGD-RXN)
   enzyme: UDP-glucose dehydrogenase, encoded by ugd (BSU36230); evidence: experimental, PMID 12970183
   enzyme: putative UDP-glucose dehydrogenase, encoded by ytcA (BSU30860)
   enzyme: UDP-glucose 6-dehydrogenase, encoded by tuaD (BSU35580)
- oxygen + sn-glycerol 3-phosphate => hydrogen peroxide + dihydroxyacetone phosphate (EC 1.1.3.21; GLYCEROL-3-PHOSPHATE-OXIDASE-RXN)
   enzyme: glycerol-3-phosphate oxidase, encoded by glpD (BSU09300)
- acetoacetyl-CoA + NADPH + H+ => NADP+ + (S)-3-hydroxybutanoyl-CoA (EC 1.1.1.157; 3-HYDROXYBUTYRYL-COA-DEHYDROGENASE-RXN)
   enzyme: 3-hydroxybutyryl-CoA dehydrogenase, encoded by mmgB (BSU24160)
- acetoin + NAD+ <=> diacetyl + NADH + H+ (EC 1.1.1; ACETOINDEHYDROG-RXN)
   enzyme: acetoin dehydrogenase E1, encoded by acoA (BSU08060) + acoB (BSU08070)
- meso-tartrate + NAD+ <=> H+ + 2-hydroxy-3-oxosuccinate + NADH (EC 1.1.1.93; RXN-8643)
   enzyme: putative tartrate dehydrogenase, encoded by ycsA (BSU04000)
- histidinol + 2 NAD+ + H2O <=> L-histidine + 2 NADH + 3 H+ (EC 1.1.1.23; RXN-8001)
   enzyme: histidinol dehydrogenase, encoded by hisD (BSU34910)
- L-iditol + NAD+ <=> keto-L-sorbose + NADH + H+ (EC 1.1.1.14; L-IDITOL-2-DEHYDROGENASE-RXN)
   enzyme: glucitol (sorbitol) dehydrogenase, encoded by gutB (BSU06150)
- a long-chain (3S)-3-hydroxyacyl-CoA + NAD+ <=> a long-chain 3-oxoacyl-CoA + NADH + H+ (EC 1.1.1.211; 1.1.1.211-RXN)
   enzyme: enoyl-CoA hydratase / 3-hydroxyacyl-CoA dehydrogenase, encoded by fadB (BSU28540)
- D-gluconate 6-phosphate + NAD+ <=> D-ribulose 5-phosphate + CO2 + NADH (EC 1.1.1.343; RXN-3341)
   enzyme: NAD+-6-phosphogluconate dehydrogenase, encoded by gntZ (BSU40080)
- acetoin + NADP+ <=> diacetyl + NADPH + H+ (EC 1.1.1; ACETOINDEHYDROG-A-RXN)
   enzyme: acetoin dehydrogenase E1, encoded by acoA (BSU08060) + acoB (BSU08070)
- NAD+ + L-tartrate <=> H+ + NADH + 2-hydroxy-3-oxosuccinate (EC 1.1.1.93; TARTRATE-DEHYDROGENASE-RXN)
   enzyme: putative tartrate dehydrogenase, encoded by ycsA (BSU04000)
- a uridine in tRNA + NADPH + H+ => a 5,6-dihydrouridine in tRNA + NADP+ (EC 1.1.1; RXN0-1281)
   enzyme: tRNA-dihydrouridine synthase B, encoded by dusB (BSU00810)
   enzyme: tRNA-dihydrouridine synthase 2, encoded by dusC (BSU08030)
